Pathway figure: Role of the canonical Wnt/Beta-catenin pathway in cancer metabolism
Paper: Wnt Signaling in Cancer Metabolism and Immunity. Sara El-Sahli, et al. Cancers (Basel). 2019 Jul;11(7):904. PMC6678221, F1
Automatic matches of the figure's words to Homo sapiens gene names (unchecked): LRP6, LRP5, APC, SCD, CTNNB1
Automatic matches of the figure's words to Mus musculus gene names (unchecked): Lrp6, Lrp5, Apc, Ctnnb1, Myc

Caption: Overview of the role of the canonical Wnt/β-catenin pathway in cancer metabolism. Activation of Wnt signaling requires the binding of Wnt glycoproteins to the frizzled (Fzd) receptor and the low-density lipoprotein receptor-related protein (LRP5/6) co-receptor. Receptor activation leads to the inhibition of the destruction complex, Axin2/APC/GSK3 through the recruitment of disheveled (Dvl). β-catenin can then accumulate in cytoplasm and translocate to the nucleus where the TCF/LEF family of transcriptional factors activate a wide range of Wnt target genes. Through c-MYC, Wnt controls the increased aerobic glycolysis, glutamine transporter ASCT2 levels and subsequent glutathione (GSH) production, which is implicated in cancer chemoresistance and cancer stem cell (CSC) survival via the inhibition of reactive oxygen species (ROS). Wnt also upregulates stearoyl-CoA desaturase-1 (SCD), in particular SCD1, which has been considered as the hallmark for CSC enrichment.
